Pathway: CMP-3-deoxy-D-manno-octulosonate biosynthesis
Organism: Pelodictyon phaeoclathratiforme (strain DSM 5477 / BU-1)

Class: Nucleotide-sugar biosynthesis

Sub-pathway: CMP-3-deoxy-D-manno-octulosonate from 3-deoxy-D-manno-octulosonate and CTP
Step 1 of 1: 3-deoxy-manno-octulosonate cytidylyltransferase, gene kdsB (Ppha_2414), UniProt B4SES6, EC 2.7.7.38
  3-deoxy-alpha-D-manno-oct-2-ulosonate + CTP = CMP-3-deoxy-beta-D-manno-octulosonate + diphosphate [RHEA:23448]
  Location: Cytoplasm
  Evidence for the pathway: by sequence model
